Cplx4 (MGI:MGI:2685803)
Organism: Mus musculus
Type: Gene Ontology causal activity model

Annotated activities:
- Cplx4 has SNARE binding [direct assay: PMID 15911881]
- Cplx4 acts causally upstream of or within regulation of neurotransmitter secretion [direct assay: PMID 15911881]
Other statements:
- Cplx4 (located in synapse) [direct assay: PMID 15911881]